# fibronectin type III domain-containing protein 1
KEGG ortholog K24484
Symbol: FNDC1

Functional classification
KEGG Orthology (KO) > Brite Hierarchies > Protein families: signaling and cellular processes > Domain-containing proteins not elsewhere classified
Domain-containing proteins not elsewhere classified > Fibronectin (FN) domain-containing proteins > Fibronectin type III domain-containing proteins

Genes in model organisms
Homo sapiens (human): FNDC1
Mus musculus (house mouse): Fndc1
Rattus norvegicus (rat): Fndc1
Danio rerio (zebrafish): fndc1

References
Seki T et al. Use of differential subtraction method to identify genes that characterize the phenotype of cultured rheumatoid arthritis synoviocytes. Arthritis Rheum 41:1356-64 (1998) PMID:9704633
